Androgen-mediated signaling

Organism: Homo sapiens
Source: NCI-Nature Pathway Interaction Database androgen_pathway

Steps (the source gives no order):

Step 1
Inputs: T-DHT
Takes place in: plasma membrane
Where:
  T-DHT = any of DHT, testosterone

Step 2
Inputs: T-DHT
Takes place in: cytoplasm